MNXR185246: protein farnesyltransferase

Reaction: diphosphate (MNXM11) = (2E,6E)-farnesyl diphosphate (MNXM1363833) + CAAX-proteins (MNXM744171)
Not balanced or not checked.
Compounds:
- diphosphate (MNXM11; chebi:33019), HO7P2, charge -3, SMILES [H]OP(=O)([O-])OP(=O)([O-])[O-]
- (2E,6E)-farnesyl diphosphate (MNXM1363833; chebi:175763), C15H25O7P2, charge -3, SMILES CC(C)=CCC/C(C)=C/CC/C(C)=C/COP(=O)([O-])OP(=O)([O-])[O-]
- CAAX-proteins (MNXM744171; seedM:cpd36121), C11H13N5O6S*5, charge -1, SMILES [*][NH2+][C@@H]([*])C(=O)N[C@@H](C[S-])C(=O)N[C@@H]([*])C(=O)N[C@@H]([*])C(=O)N[C@@H]([*])C(=O)[O-]
EC numbers: 2.5.1.58 (protein farnesyltransferase)

The same reaction in each source database:
- ModelSEED rxn43578: Farnesyldiphosphate + CAAX-proteins = PPi
